Published model iPP668: Tyrosine metabolism
Organism: an organism that the file does not name
3 reactions.
The model file names no subsystems; reactions are grouped by the subsystem or pathway that their identifiers have in BiGG, VMH, KEGG or MetaCyc, so a group may be only a fragment of its pathway.

1. Tyrosine transaminase  irreversible  mitochondrial (TYRTAim), EC 2.6.1.1, 2.6.1.5, 2.6.1.57
   34hpp + glu-L → akg + tyr-L  (mitochondria)

2. Formaldehyde dehydrogenase (FALDH), EC 1.1.1.284, 1.2.1.1
   fald + gthrd + nad ⇌ Sfglutth + h + nadh  (cytoplasm)

3. SFGTH
   Sfglutth + h2o ⇌ for + gthrd + h  (cytoplasm)